compound 7 [PMID: 31381331]
Type: synthetic organic

Targets:
1. integrin, beta 1 subunit (fibronectin receptor, beta polypeptide, antigen CD29 includes MDF2, MSK12) [ITGB1] (inhibitor, inhibition; pKi 7.7; human; PMID 31381331)
2. integrin, beta 3 subunit (platelet glycoprotein IIIa, antigen CD61) [ITGB3] (inhibitor, inhibition; pKi 6.8; human; PMID 31381331)
3. integrin, beta 5 subunit [ITGB5] (inhibitor, inhibition; pKi 7.3; human; PMID 31381331)
4. integrin, beta 6 subunit [ITGB6] (inhibitor, inhibition, selective; pKi 10.0; human; PMID 31381331)
5. integrin, beta 8 subunit [ITGB8] (inhibitor, inhibition; pKi 7.6; human; PMID 31381331)